# Aminocaproic Acid Action Pathway (SMP0000286, PW000308)

Organism: Homo sapiens
Category: Metabolite Pathway / Drug Action

## Description
Aminocaproic acid, brand name Amicar, is a derivate of lysine and is an antifibrinolytic drug. Antifibrinolytics drugs are commonly used during major surgery to prevent significant blood loss. These drugs reversibly blocks the binding sites on plasminogen. This blockade inhibits plasminogen binding to fibrin and the conversion of plasminogen to plasmin. These prevents fibrin degradation and maintains the stability of fibrin clots.

## Reactions
1. Coagulation factor V (F5) => Coagulation factor V (F5) (the change is not specified); catalysed by Prothrombin (F2); EC 3.4.21.5; in Extracellular Space
2. Coagulation factor VIII (F8) => Coagulation factor VIII (F8) (the change is not specified); catalysed by Prothrombin (F2); EC 3.4.21.5; in Extracellular Space
3. Coagulation factor X (F10) => Coagulation factor X (F10) (the change is not specified); catalysed by Tenase complex (F8, F9), Tissue factor:Coagulation factor VIIa (F7, F3); EC 3.4.21.22; in Extracellular Space
4. Prothrombin (F2) => Prothrombin (F2) (the change is not specified); in Extracellular Space
5. Coagulation factor XI (F11) => Coagulation factor XI (F11) (the change is not specified); catalysed by Coagulation factor XII (F12); EC 3.4.21.38
6. Coagulation factor IX (F9) => Coagulation factor IX (F9) (the change is not specified); catalysed by Coagulation factor XI (F11); EC 3.4.21.27; in Extracellular Space
7. Plasminogen (PLG) => Plasminogen (PLG) (the change is not specified); catalysed by Tissue-type plasminogen activator (PLAT); EC 3.4.21.68; in Extracellular Space
8. Fibrinogen (FGA, FGB, FGG) => Fibrin (loose) (FGA, FGB, FGG); catalysed by Prothrombin (F2); EC 3.4.21.5; in Extracellular Space
9. Fibrin (loose) (FGA, FGB, FGG) => Fibrin (mesh) (FGA, FGB, FGG); catalysed by Coagulation factor XIIIa (F13B, F13A1); EC 2.3.2.13; in Extracellular Space
10. Fibrin (mesh) (FGA, FGB, FGG) => Fibrin degradation products (FGA, FGB, FGG); catalysed by Plasminogen (PLG); EC 3.4.21.7; in Extracellular Space
11. Precursors of Prothrombin and coagulation factors VII, IX, ad X (F2) => Prothrombin and coagulation factors VII, IX and X (F2); catalysed by Vitamin K-dependent gamma-carboxylase (GGCX); EC 4.1.1.90; in Extracellular Space
12. Transport: Prothrombin and coagulation factors VII, IX and X (F2) => Prothrombin and coagulation factors VII, IX and X (F2)
13. Vitamin K1 2,3-epoxide => Reduced Vitamin K (phylloquinone); catalysed by Vitamin K epoxide reductase complex subunit 1 (VKORC1); EC 1.1.4.1
14. Reduced Vitamin K (phylloquinone) => Vitamin K1 2,3-epoxide; catalysed by Vitamin K-dependent gamma-carboxylase (GGCX); EC 4.1.1.90

## Regulation
Activation (+): Collagen alpha-1(I) chain (COL1A1) [Extracellular Space]; Coagulation factor XII (F12) [Extracellular Space]; XII activated to XIIa by Collagen
Activation (+): Coagulation factor XII (F12) [Extracellular Space]; XII activated to XIIa by Plasma kallikrein; Plasma kallikrein (KLKB1) [Extracellular Space]
Activation (+): Coagulation factor XII (F12) [Extracellular Space]; Plasma prekallikrein activated to Plasma kallikrein by XIIa; Plasma kallikrein (KLKB1) [Extracellular Space]; Plasma kallikrein (KLKB1)
Inhibition (-): Aminocaproic acid [Extracellular Space]; Aminocaproic Acid inhibition of Plasminogen; Plasminogen (PLG) [Extracellular Space]
Activation (+): Coagulation factor XIII B chain (F13B); Coagulation factor XIIIa (F13B, F13A1); Coagulation factor XIII A chain (F13A1); Coagulation factor XIII A and B activate to Coagulation factor XIIIa
Activation (+): Tissue factor:Coagulation factor VIIa (F7, F3); Coagulation factor VII (F7); Tissue factor (F3); Activate Coagulatin factor VII to VIIa by binding to Tissue Factor

## Linked pathways
Aminocaproic Acid inhibition of Plasminogen; XII activated to XIIa by Collagen; XII activated to XIIa by Plasma kallikrein; Plasma prekallikrein activated to Plasma kallikrein by XIIa; Activate Coagulatin factor VII to VIIa by binding to Tissue Factor; Coagulation factor XIII A and B activate to Coagulation factor XIIIa

## Proteins
Coagulation factor V (F5, P12259); Fibrinogen gamma chain (FGG, P02679); Coagulation factor VIII (F8, P00451); Coagulation factor IX (F9, P00740); Tissue factor (F3, P13726); Collagen alpha-1(I) chain (COL1A1, P02452); Plasminogen (PLG, P00747); Coagulation factor X (F10, P00742); Vitamin K epoxide reductase complex subunit 1 (VKORC1, Q9BQB6); Coagulation factor VII (F7, P08709); Coagulation factor XII (F12, P00748); Coagulation factor XIII A chain (F13A1, P00488); Precursors of Prothrombin and coagulation factors VII, IX, ad X (F2, P00734); Prothrombin and coagulation factors VII, IX and X (F2, P00734); Coagulation factor XI (F11, P03951); Prothrombin (F2, P00734); Plasma kallikrein (KLKB1, P03952); Tissue-type plasminogen activator (PLAT, P00750); Coagulation factor XIII B chain (F13B, P05160); Fibrinogen alpha chain (FGA, P02671); Fibrinogen beta chain (FGB, P02675); Vitamin K-dependent gamma-carboxylase (GGCX, P38435)

## Metabolites
Aminocaproic acid; Reduced Vitamin K (phylloquinone); Vitamin K1 2,3-epoxide

## References
PMID 18520712, PMID 12173205, PMID 26596393, PMID 28457777, PMID 2318848, PMID 3030813, PMID 14574404, PMID 2888762, PMID 15372022, PMID 3754331, PMID 9443882, PMID 2843432, PMID 2339700, PMID 3521732